PIK3CB+PIK3R3
Organism: Homo sapiens
Identifier: complex of P42338_Q92569

Regulation collected from pathway and interaction resources:
- Signalling regulators without a cited paper, each activates PIK3CB+PIK3R3: HRAS, KRAS, NRAS [KEGG-MEDICUS]

Intercellular roles and location: intracellular, receptor